Nova2 (MGI:MGI:104296)
Organism: Mus musculus
Type: Gene Ontology causal activity model

Annotated activities:
- Nova2 has RNA binding [direct assay: PMID 9789075]
- Nova2 acts causally upstream of or within regulation of RNA metabolic process [genetic interaction: PMID 23359859]
- Nova2 has protein binding [physical interaction: PMID 10829067]